# ywlFG

Organism: Bacillus subtilis 168
Source: DBTBS 4.1

Genes
Genes Synonyms Direction Genome position Function COG ID
ywlF ipc-32d - 3791199..3791648 COG0698G
ywlG ipc-33d - 3790644..3791186 COG4475S

Operon evidence: Northern blotting (1.1 kb transcript)
Reference: Yoshida K, et al. (2003), Presecan E, et al. (1997), Genbank Z38002

Promoters

Binding factor Regulation Location Absolute position Binding seq.(cis-element) Experimental evidence
TnrA Negative ND 3791786..3791802 TGTCAGAAAATCTGCAA Yoshida K, et al. (2003): AR HM GS

Terminator

Terminator sequence Absolute position Position from stop codon Free energy [kcal/mol] Downstream of
GAAAGGACTGCATAGCCAGTCTTTTCTTTTATTTTA
     >>>>>      <<<<<
3790625..3790640
4..19
-5.6
ywlG
